Reaction: H2O + N-Acetyl-DL-serine <-> Acetate + Serine (SABIO-RK)

Escherichia coli: acetylornithine deacetylase (EC 3.5.1.16), argE (P23908). Source: Mechanistic analysis of the argE-encoded N-acetylornithine deacetylase (PMID 10684608).
  - N-Acetyl-DL-serine + H2O => Serine + Acetate; cofactor Co2+; rate law Michaelis-Menten; recombinant; pH 7, 25 °C; kcat/Km(N-Acetyl-DL-serine) 1.2e+04 M^-1 s^-1, Km(N-Acetyl-DL-serine) 0.0067 ± 0.001 M, concentration(Co2+) 0.0001 M, concentration(N-Acetyl-DL-serine) 0 to 0.05 M, kcat 80 ± 7 s^-1